Organism: Granulibacter bethesdensis (strain ATCC BAA-1260 / CGDNIH1)

Sub-pathway: L-seryl-tRNA(Sec) from L-serine and tRNA(Sec)
Step 1 of 1: Serine--tRNA ligase, gene serS (GbCGDNIH1_1252), UniProt Q0BSQ2, EC 6.1.1.11
  tRNA(Ser) + L-serine + ATP = L-seryl-tRNA(Ser) + AMP + diphosphate + H(+) [RHEA:12292]
  tRNA(Sec) + L-serine + ATP = L-seryl-tRNA(Sec) + AMP + diphosphate + H(+) [RHEA:42580]
  Location: Cytoplasm
  Evidence for the pathway: by sequence model

Pathway: selenocysteinyl-tRNA(Sec) biosynthesis (aminoacyl-trna biosynthesis) in Granulibacter bethesdensis (strain ATCC BAA-1260 / CGDNIH1).
